Reaction: Acetone cyanohydrin <-> Acetone + Cyanide (SABIO-RK)

Hevea brasiliensis: (S)-hydroxynitrile lyase (EC 4.1.2.47).
  Acetone cyanohydrin => Cyanide + Acetone; rate law Michaelis-Menten; recombinant; pH 5, 25 °C; kcat/Km(Acetone cyanohydrin) 1.617e+05 M^-1 s^-1, kcat 65 ± 0.3333 s^-1, concentration(Acetone cyanohydrin) 0 to 0.006 M, concentration(unknown compound) 0.05 to 0.1 mg/ml, Km(Acetone cyanohydrin) 0.0004 ± 7e-05 M
Manihot esculenta: (S)-hydroxynitrile lyase (EC 4.1.2.47).
  Acetone cyanohydrin => Cyanide + Acetone; rate law Michaelis-Menten; recombinant; pH 5.2, 22 °C; concentration(Acetone cyanohydrin) 0.001 to 0.055 M, Km(Acetone cyanohydrin) 0.067 M
Manihot esculenta: (S)-hydroxynitrile lyase (EC 4.1.2.47), HNL (P52705). Source: Structure determinants of substrate specificity of hydroxynitrile lyase from Manihot esculenta (PMID 11742123).
  Acetone cyanohydrin => Acetone + Cyanide
  values for wildtype, pH 5.2, 22.0 °C: Km(Acetone cyanohydrin) 0.067 M
  values for mutant W128A, pH 5.2, 22.0 °C: Km(Acetone cyanohydrin) 0.15 M